Possible Homo sapiens genes, matched automatically to the figure's text: TLR3, IRF3, STAT1, STAT2, TBK1

Caption: Summary of NSP1 inhibition of the innate immune response pathway. Activation of dsRNA sensors in the cytoplasm (such as RIG-I) or bound to membranes (such as TLR3) stimulates pathways that result in the phosphorylation of IRF3 and IRF7 by IKK-ɛ and TBK1. Phosphorylation allows for the formation of IRF3 homodimers, IRF7 homodimers, or IRF3/IRF7 heterodimers. RIG-I activation also results in the ubiquitination (Ub) of IκB by the E3 ligase Skp1/Cul1/F-box complex SCFβ-TrCP and subsequent degradation by the proteasome. Degradation of IκB frees the NF-κB complex (p50 and p65), which moves to the nucleus. The binding of NF-κB and IRF dimers to the IFN-β promoter results in transcription and secretion of IFN-β, which binds to type I IFN receptors (IFNAR). IFNAR signals the ISGF3 complex, consisting of STAT1, STAT2, and IRF9, to produce additional IRF7 and type I IFNs, thus amplifying the IFN response. The NSP1 protein from different RVs has a range of activities. Some RV NSP1 proteins inhibit the type I IFN response by degrading IRF3 and IRF7, while at least one NSP1 prevents type I IFN induction by degrading β-TrCP and preventing the nuclear translocation of NF-κB.
Paper: Rotavirus Antagonism of the Innate Immune Response. Michelle M. Arnold, et al. Viruses. 2009 Dec;1(3):1035-1056. PMC3185539, F1
Pathway figure: Summary of NSP1 inhibition of the innate immune response pathway
